Glyphosate (part 3 of 3)
Mus musculus, Comparative Toxicogenomics Database, MeSH D000097797

- [lard co-treated with Cholesterol, Dietary co-treated with Dietary Sucrose co-treated with Fructose co-treated with Glucose co-treated with Glyphosate] results in increased expression of VMN2R96 mRNA (PMID 37567420)
- [lard co-treated with Cholesterol, Dietary co-treated with Dietary Sucrose co-treated with Fructose co-treated with Glucose co-treated with Glyphosate] results in increased expression of VMN2R97 mRNA (PMID 37567420)
- [lard co-treated with Cholesterol, Dietary co-treated with Dietary Sucrose co-treated with Fructose co-treated with Glucose co-treated with Glyphosate] results in decreased expression of VPREB3 mRNA (PMID 37567420)
- [lard co-treated with Cholesterol, Dietary co-treated with Dietary Sucrose co-treated with Fructose co-treated with Glucose co-treated with Glyphosate] results in increased expression of WDR95 mRNA (PMID 37567420)
- [lard co-treated with Cholesterol, Dietary co-treated with Dietary Sucrose co-treated with Fructose co-treated with Glucose co-treated with Glyphosate] results in decreased expression of WFIKKN2 mRNA (PMID 37567420)
- [lard co-treated with Cholesterol, Dietary co-treated with Dietary Sucrose co-treated with Fructose co-treated with Glucose co-treated with Glyphosate] results in increased expression of XAF1 mRNA (PMID 37567420)
- XAF1 protein affects the reaction [Glyphosate results in decreased expression of XIAP protein] (PMID 29908847)
- [lard co-treated with Cholesterol, Dietary co-treated with Dietary Sucrose co-treated with Fructose co-treated with Glucose co-treated with Glyphosate] results in increased expression of XCR1 mRNA (PMID 37567420)
- [lard co-treated with Cholesterol, Dietary co-treated with Dietary Sucrose co-treated with Fructose co-treated with Glucose co-treated with Glyphosate] results in increased expression of XLR4B mRNA (PMID 37567420)
- [lard co-treated with Cholesterol, Dietary co-treated with Dietary Sucrose co-treated with Fructose co-treated with Glucose co-treated with Glyphosate] results in increased expression of ZFP683 mRNA (PMID 37567420)
- [lard co-treated with Cholesterol, Dietary co-treated with Dietary Sucrose co-treated with Fructose co-treated with Glucose co-treated with Glyphosate] results in decreased expression of ZKSCAN2 mRNA (PMID 37567420)

Effects on cell and tissue processes:
- Glyphosate affects acetyl-CoA metabolic process, in Testis (PMID 37087751)
- [Glyphosate affects acetyl-CoA metabolic process] which results in increased abundance of Acetyl Coenzyme A, in Testis (PMID 37087751)
- Glyphosate results in increased activation of cysteine-type endopeptidase activity involved in apoptotic process, in 3T3-L1 Cells (PMID 22546541)
- Glyphosate affects amino acid metabolic process, in Testis (PMID 37087751)
- [Glyphosate affects amino acid metabolic process] which results in increased abundance of 4-methylproline, in Testis (PMID 37087751)
- [Glyphosate affects amino acid metabolic process] which results in increased abundance of Alanine analog, in Testis (PMID 37087751)
- [Glyphosate affects amino acid metabolic process] which results in increased abundance of alanylalanine, in Testis (PMID 37087751)
- [Glyphosate affects amino acid metabolic process] which results in increased abundance of Homoarginine, in Testis (PMID 37087751)
- [Glyphosate affects amino acid metabolic process] which results in increased abundance of N-acetylaspartate, in Testis (PMID 37087751)
- Glyphosate results in increased apoptotic process, in Testis, Spermatocytes (PMID 29908847)
- Glyphosate results in increased apoptotic process, in Testis, Spermatids (PMID 29908847)
- Glyphosate results in increased apoptotic process, in Spermatocytes, Cell Line, Transformed (PMID 29908847)
- XAF1 protein affects the reaction [Glyphosate results in increased apoptotic process], in Testis, Spermatids (PMID 29908847)
- Glyphosate results in increased astrocyte activation, in Hippocampus, Astrocytes (PMID 32067069)
- Glyphosate results in increased astrocyte activation, in Prefrontal Cortex, Astrocytes (PMID 32067069)
- Glyphosate affects astrocyte differentiation, in Lateral Ventricles, Neural Stem Cells (PMID 33348142)
- Glyphosate results in increased calcium ion import, in Lateral Ventricles, Neural Stem Cells (PMID 33348142)
- Glyphosate affects carbohydrate metabolic process, in Testis (PMID 37087751)
- [Glyphosate affects carbohydrate metabolic process] which results in decreased abundance of Xylose, in Testis (PMID 37087751)
- [Glyphosate affects carbohydrate metabolic process] which results in decreased abundance of Xylulose, in Testis (PMID 37087751)
- [Glyphosate affects carbohydrate metabolic process] which results in increased abundance of fagomine analog, in Testis (PMID 37087751)
- Glyphosate affects carboxylic acid metabolic process, in Testis (PMID 37087751)
- [Glyphosate affects carboxylic acid metabolic process] which results in decreased abundance of 2-phosphoglycerate, in Testis (PMID 37087751)
- [Glyphosate affects carboxylic acid metabolic process] which results in decreased abundance of 3-phosphoglycerate, in Testis (PMID 37087751)
- [Glyphosate affects carboxylic acid metabolic process] which results in decreased abundance of glyceric acid, in Testis (PMID 37087751)
- [Glyphosate affects carboxylic acid metabolic process] which results in increased abundance of ethylmalonic acid, in Testis (PMID 37087751)
- Glyphosate results in decreased cell growth, in Spermatocytes, Cell Line, Transformed (PMID 29908847)
- Glyphosate results in decreased cell migration, in Lateral Ventricles, Neural Stem Cells, Spheroids, Cellular (PMID 33348142)
- [2,4-Dichlorophenoxyacetic Acid co-treated with Glyphosate] promotes the reaction [[lard co-treated with Cholesterol co-treated with Glucose co-treated with Sucrose co-treated with Fructose] results in decreased cell population proliferation], in Spermatogonia (PMID 37615203)
- [2,4-Dichlorophenoxyacetic Acid co-treated with Glyphosate] promotes the reaction [[lard co-treated with Cholesterol co-treated with Glucose co-treated with Sucrose co-treated with Fructose] results in decreased cell population proliferation], in Epididymis, Epithelial Cells (PMID 37615203)
- [2,4-Dichlorophenoxyacetic Acid co-treated with Glyphosate] promotes the reaction [[[lard co-treated with Cholesterol co-treated with Glucose co-treated with Sucrose co-treated with Fructose] results in decreased cell population proliferation] which results in decreased expression of PCNA protein], in Spermatogonia (PMID 37615203)
- [2,4-Dichlorophenoxyacetic Acid co-treated with Glyphosate] promotes the reaction [[[lard co-treated with Cholesterol co-treated with Glucose co-treated with Sucrose co-treated with Fructose] results in decreased cell population proliferation] which results in decreased expression of PCNA protein], in Epididymis, Epithelial Cells (PMID 37615203)
- [Glyphosate affects hemopoiesis] which results in decreased cell population proliferation, in Bone Marrow Cells, Granulocytes (PMID 35489704)
- [Glyphosate affects hemopoiesis] which results in decreased cell population proliferation, in Bone Marrow Cells, Macrophages (PMID 35489704)
- [Glyphosate affects hemopoiesis] which results in decreased cell population proliferation, in Bone Marrow Cells, Erythroid Cells (PMID 35489704)
- [Glyphosate affects hemopoiesis] which results in decreased cell population proliferation, in Bone Marrow Cells, Megakaryocytes (PMID 35489704)
- [Glyphosate co-treated with 2,4-Dichlorophenoxyacetic Acid co-treated with lard co-treated with Cholesterol, Dietary co-treated with Dietary Sucrose co-treated with Fructose co-treated with Glucose] results in decreased cell population proliferation, in Kidney Tubules, Epithelial Cells (PMID 37567420)
- [Glyphosate co-treated with lard co-treated with Cholesterol co-treated with Glucose co-treated with Sucrose co-treated with Fructose] results in decreased cell population proliferation, in Spermatogonia (PMID 37615203)
- [[Glyphosate co-treated with lard co-treated with Cholesterol co-treated with Glucose co-treated with Sucrose co-treated with Fructose] results in decreased cell population proliferation] which results in decreased expression of PCNA protein, in Spermatogonia (PMID 37615203)
- Glyphosate results in decreased cell population proliferation, in Epididymis, Epithelial Cells (PMID 37615203)
- Glyphosate results in increased cell population proliferation, in Lung (PMID 25172162)
- Glyphosate results in decreased cellular metabolic process, in Lateral Ventricles, Neural Stem Cells (PMID 33348142)
- Fulvestrant inhibits the reaction [Glyphosate results in decreased cellular respiration], in Mammary Glands, Animal, Epithelial Cells, Organoids (PMID 37657410)
- Glyphosate results in decreased cellular respiration, in Mammary Glands, Animal, Epithelial Cells, Cells, Cultured (PMID 37657410)
- Glyphosate results in decreased cellular respiration, in Mammary Glands, Animal, Epithelial Cells, Organoids (PMID 37657410)
- Glyphosate results in decreased cellular zinc ion homeostasis, in Oocytes (PMID 32315717)
- Glyphosate results in decreased cellular zinc ion homeostasis, in Embryo, Mammalian (PMID 32315717)
- [Glyphosate results in decreased cellular zinc ion homeostasis] which results in decreased abundance of Zinc, in Oocytes (PMID 32315717)
- [Glyphosate results in decreased cellular zinc ion homeostasis] which results in decreased abundance of Zinc, in Embryo, Mammalian (PMID 32315717)
- Glyphosate results in decreased cholesterol homeostasis, in Liver (PMID 31374489)
- Glyphosate results in decreased cholesterol homeostasis, in Serum (PMID 31374489)
- [Glyphosate results in decreased cholesterol homeostasis] which results in increased abundance of Cholesterol, LDL, in Liver (PMID 31374489)
- [Glyphosate results in decreased cholesterol homeostasis] which results in increased abundance of Cholesterol, LDL, in Serum (PMID 31374489)
- Glyphosate affects circadian rhythm, in Leydig Cells, Cell Line (PMID 33957581)
- Glyphosate affects circadian rhythm, in Leydig Cells, Cells, Cultured (PMID 33957581)
- Glyphosate results in increased detection of oxidative stress, in Liver (PMID 36608876)
- [Glyphosate results in increased detection of oxidative stress] which results in increased abundance of Hydrogen Peroxide, in Liver (PMID 36608876)
- [Glyphosate results in increased detection of oxidative stress] which results in increased abundance of Malondialdehyde, in Liver (PMID 36608876)
- Glyphosate results in decreased drinking behavior (PMID 31374489)
- Glyphosate results in increased eosinophil migration, in Lung (PMID 25172162)
- Glyphosate affects estrogen metabolic process, in Serum (PMID 30245445)
- [Glyphosate affects estrogen metabolic process] which results in increased abundance of Estrogens, in Serum (PMID 30245445)
- Glyphosate affects fatty acid metabolic process, in Testis (PMID 37087751)
- [Glyphosate affects fatty acid metabolic process] which results in decreased abundance of 11-hydroxy-5,8,12,14-eicosatetraenoic acid analog, in Testis (PMID 37087751)
- [Glyphosate affects fatty acid metabolic process] which results in decreased abundance of 16-hydroxyhexadecanoate, in Testis (PMID 37087751)
- [Glyphosate affects fatty acid metabolic process] which results in decreased abundance of adrenic acid, in Testis (PMID 37087751)
- [Glyphosate affects fatty acid metabolic process] which results in decreased abundance of pelargonic acid, in Testis (PMID 37087751)
- [Glyphosate affects fatty acid metabolic process] which results in increased abundance of oleylamide, in Testis (PMID 37087751)
- Glyphosate affects female pregnancy (PMID 32067069)
- Glyphosate results in decreased female pregnancy (PMID 36173347)
- Glyphosate affects glucose metabolic process, in Serum (PMID 36608876)
- [Glyphosate affects glucose metabolic process] which results in increased abundance of Glucose, in Serum (PMID 36608876)
- Glyphosate affects glutathione metabolic process, in Testis (PMID 37087751)
- [Glyphosate affects glutathione metabolic process] which results in decreased abundance of 2-S-glutathionyl acetate, in Testis (PMID 37087751)
- Glyphosate results in decreased glutathione peroxidase activity, in Serum (PMID 30245445)
- Glyphosate affects gravitaxis (PMID 32067069)
- Glyphosate affects hemopoiesis, in Bone Marrow Cells (PMID 35489704)
- Glyphosate affects hydrocarbon metabolic process, in Testis (PMID 37087751)
- [Glyphosate affects hydrocarbon metabolic process] which results in increased abundance of 1-(malonylamino)cyclopropane-1-carboxylic cid, in Testis (PMID 37087751)
- Glyphosate affects intracellular distribution of mitochondria, in Oocytes (PMID 31352102)
- Glyphosate affects lactate metabolic process, in Testis (PMID 37087751)
- [Glyphosate affects lactate metabolic process] which results in decreased abundance of Lactic Acid, in Testis (PMID 37087751)
- Glyphosate results in decreased learning (PMID 32067069)
- Glyphosate results in increased leukocyte migration involved in inflammatory response, in Liver (PMID 36608876)
- [2,4-Dichlorophenoxyacetic Acid co-treated with Glyphosate] promotes the reaction [[[lard co-treated with Cholesterol co-treated with Glucose co-treated with Sucrose co-treated with Fructose] affects spermatogenesis] which results in decreased Leydig cell proliferation], in Leydig Cells (PMID 37615203)
- Glyphosate results in increased lipid droplet formation, in Liver (PMID 31374489)
- Glyphosate affects lipid metabolic process, in Testis (PMID 37087751)
- [Glyphosate affects lipid metabolic process] which results in increased abundance of Phosphatidylcholines, in Testis (PMID 37087751)
- Glyphosate results in decreased locomotory behavior (PMID 32067069)
- Glyphosate results in decreased long-term memory (PMID 32067069)
- [Glyphosate co-treated with 2,4-Dichlorophenoxyacetic Acid co-treated with lard co-treated with Cholesterol, Dietary co-treated with Dietary Sucrose co-treated with Fructose co-treated with Glucose] results in increased macrophage migration, in Kidney (PMID 37567420)
- Glyphosate affects maternal behavior (PMID 32067069)
- Glyphosate results in decreased meiosis I nuclear membrane disassembly, in Oocytes (PMID 31352102)
- Glyphosate results in decreased meiotic metaphase II plate congression, in Oocytes (PMID 32315717)
- Glyphosate results in decreased meiotic spindle organization, in Oocytes (PMID 32315717)
- Glyphosate results in increased microglial cell activation, in Hippocampus, Microglia (PMID 32067069)
- Glyphosate results in increased microglial cell activation, in Prefrontal Cortex, Microglia (PMID 32067069)
- Glyphosate results in decreased microtubule organizing center organization, in Oocytes (PMID 32315717)
- Glyphosate affects mitochondrion organization, in Liver, Mitochondria (PMID 36608876)
- Glyphosate results in increased negative regulation of ATP biosynthetic process, in Oocytes (PMID 33159990)
- Melatonin inhibits the reaction [Glyphosate results in increased negative regulation of ATP biosynthetic process], in Oocytes (PMID 33159990)
- Glyphosate results in increased negative regulation of catalase activity, in Kidney (PMID 30907447)
- Glyphosate results in increased negative regulation of cell population proliferation, in Sertoli Cells, Cells, Cultured (PMID 24273285)
- Glyphosate results in increased negative regulation of cell population proliferation, in 3T3-L1 Cells (PMID 22546541)
- Glyphosate results in increased negative regulation of cell volume, in Sertoli Cells, Cells, Cultured (PMID 24273285)
- Glyphosate results in increased negative regulation of fat cell differentiation, in 3T3-L1 Cells (PMID 22546541)
- Glyphosate results in increased negative regulation of glutathione peroxidase activity, in Kidney (PMID 30907447)
- Glyphosate results in increased negative regulation of male gonad development, in Testis (PMID 30785197)
- Glyphosate results in increased negative regulation of meiotic cell cycle process involved in oocyte maturation, in Oocytes (PMID 33159990)
- Melatonin inhibits the reaction [Glyphosate results in increased negative regulation of meiotic cell cycle process involved in oocyte maturation], in Oocytes (PMID 33159990)
- Glyphosate results in increased negative regulation of mitochondrial membrane potential, in Oocytes (PMID 31352102, 33159990)
- Melatonin inhibits the reaction [Glyphosate results in increased negative regulation of mitochondrial membrane potential], in Oocytes (PMID 33159990)
- Glyphosate results in increased negative regulation of oocyte maturation, in Oocytes (PMID 31352102)
- Glyphosate results in increased negative regulation of peroxidase activity, in Brain (PMID 30682438)
- Glyphosate results in increased negative regulation of superoxide dismutase activity, in Brain (PMID 30682438)
- Glyphosate results in increased negative regulation of superoxide dismutase activity, in Kidney (PMID 30907447)
- [Glyphosate results in increased negative regulation of testosterone secretion] which results in decreased secretion of and results in decreased abundance of Testosterone, in Serum (PMID 30785197)
- Glyphosate results in increased neutrophil migration, in Lung (PMID 25172162)
- Glyphosate results in increased ovarian follicle atresia, in Ovarian Follicle (PMID 30245445)
- Glyphosate affects ovarian follicle development, in Ovarian Follicle (PMID 30245445)
- Glyphosate results in decreased ovarian follicle development, in Ovarian Follicle (PMID 36173347)
- Glyphosate results in decreased pericentric heterochromatin formation, in Oocytes (PMID 32315717)
- Glyphosate affects phosphatidylserine metabolic process, in Testis (PMID 37087751)
- [Glyphosate affects phosphatidylserine metabolic process] which results in increased abundance of Phosphatidylserines, in Testis (PMID 37087751)
- Glyphosate affects polar body extrusion after meiotic divisions, in Oocytes (PMID 33159990)
- Glyphosate results in decreased polar body extrusion after meiotic divisions, in Oocytes (PMID 31352102)
- Melatonin inhibits the reaction [Glyphosate affects polar body extrusion after meiotic divisions], in Oocytes (PMID 33159990)
- Glyphosate results in increased positive regulation of amyloid-beta formation, in Brain, Neurons (PMID 35897073)
- Glyphosate results in increased positive regulation of apoptotic process, in Sertoli Cells, Cells, Cultured (PMID 24273285)
- Glyphosate results in increased positive regulation of apoptotic process, in Oocytes (PMID 31352102, 33159990)
- Glyphosate results in increased positive regulation of apoptotic process, in Kidney Tubules (PMID 30907447)
- Melatonin inhibits the reaction [Glyphosate results in increased positive regulation of apoptotic process], in Oocytes (PMID 33159990)
- Glyphosate results in increased positive regulation of autophagy, in Oocytes (PMID 33159990)
- Melatonin inhibits the reaction [Glyphosate results in increased positive regulation of autophagy], in Oocytes (PMID 33159990)
- Glyphosate results in increased positive regulation of cellular response to oxidative stress, in Kidney (PMID 30907447)
- Glyphosate results in increased positive regulation of fibroblast apoptotic process, in 3T3-L1 Cells (PMID 22546541)
- Glyphosate results in increased positive regulation of mast cell degranulation, in Lung (PMID 25172162)
- Glyphosate results in increased positive regulation of reactive oxygen species biosynthetic process, in Oocytes (PMID 31352102, 32315717, 33159990)
- Glyphosate results in increased positive regulation of reactive oxygen species biosynthetic process, in Embryo, Mammalian (PMID 32315717)
- Melatonin inhibits the reaction [Glyphosate results in increased positive regulation of reactive oxygen species biosynthetic process], in Oocytes (PMID 33159990)
- Glyphosate results in increased positive regulation of T-helper 2 cell cytokine production, in Lung (PMID 25172162)
- Glyphosate affects progesterone metabolic process, in Serum (PMID 30245445)
- [Glyphosate affects progesterone metabolic process] which results in decreased abundance of Progesterone, in Serum (PMID 30245445)
- Glyphosate affects regulation of gene expression, in Liver (PMID 37208198)
- Glyphosate affects regulation of gene expression, in Ovary (PMID 37208198)
- Glyphosate affects righting reflex (PMID 32067069)
- Glyphosate affects sex determination, in Fetus (PMID 30245445)
- Glyphosate results in decreased short-term memory (PMID 32067069)
- Glyphosate results in decreased social behavior (PMID 32067069)
- Glyphosate results in decreased spermatogenesis, in Testis (PMID 29908847)
- Glyphosate results in decreased spermatogenesis, in Spermatozoa (PMID 30785197)
- Glyphosate affects sperm head, in Epididymis (PMID 29908847)
- Glyphosate results in decreased sperm motility, in Epididymis (PMID 29908847)
- Glyphosate results in decreased spindle assembly involved in female meiosis II, in Oocytes (PMID 31352102)
- Glyphosate affects steroid metabolic process, in Testis (PMID 37087751)
- [Glyphosate affects steroid metabolic process] which results in increased abundance of 3-methoxyestradiol, in Testis (PMID 37087751)
- [2,4-Dichlorophenoxyacetic Acid co-treated with Glyphosate co-treated with lard co-treated with Cholesterol co-treated with Glucose co-treated with Sucrose co-treated with Fructose] affects testosterone biosynthetic process, in Serum (PMID 37615203)
- [[2,4-Dichlorophenoxyacetic Acid co-treated with Glyphosate co-treated with lard co-treated with Cholesterol co-treated with Glucose co-treated with Sucrose co-treated with Fructose] affects testosterone biosynthetic process] which results in decreased abundance of Testosterone, in Serum (PMID 37615203)
- Glyphosate affects testosterone biosynthetic process, in Serum (PMID 33957581)
- [Glyphosate affects testosterone biosynthetic process] which results in decreased abundance of Testosterone, in Serum (PMID 33957581)
- Glyphosate affects testosterone secretion, in Leydig Cells, Cell Line (PMID 33957581)
- Glyphosate affects testosterone secretion, in Leydig Cells, Cells, Cultured (PMID 33957581)
- [Glyphosate affects testosterone secretion] which results in decreased abundance of Testosterone, in Leydig Cells, Cell Line (PMID 33957581)
- [Glyphosate affects testosterone secretion] which results in decreased abundance of Testosterone, in Leydig Cells, Cells, Cultured (PMID 33957581)
- Glyphosate affects thiazole metabolic process, in Testis (PMID 37087751)
- [Glyphosate affects thiazole metabolic process] which results in decreased abundance of 2-(4-methyl-1,3-thiazol-5-yl)ethanol, in Testis (PMID 37087751)
- [Glyphosate affects thiazole metabolic process] which results in decreased abundance of Thiamine, in Testis (PMID 37087751)
- Glyphosate affects thyroid hormone metabolic process, in Oocytes (PMID 33159990)
- Glyphosate results in decreased triglyceride homeostasis, in Liver (PMID 31374489)
- Glyphosate results in decreased triglyceride homeostasis, in Serum (PMID 31374489)
- [Glyphosate results in decreased triglyceride homeostasis] which results in increased abundance of Triglycerides, in Liver (PMID 31374489)
- [Glyphosate results in decreased triglyceride homeostasis] which results in increased abundance of Triglycerides, in Serum (PMID 31374489)
- Glyphosate results in increased vacuole organization, in Seminiferous Tubules (PMID 29908847)
- Glyphosate affects xanthine metabolic process, in Testis (PMID 37087751)
- [Glyphosate affects xanthine metabolic process] which results in decreased abundance of Xanthine, in Testis (PMID 37087751)
- [Glyphosate affects xanthine metabolic process] which results in decreased abundance of xanthosine, in Testis (PMID 37087751)
